Glycolipid metabolism in Sus scrofa (Pig)

Class: Glycolipid metabolism

Member: Pancreatic lipase-related protein 2, gene PNLIPRP2, UniProt D7EZN2, EC 3.1.1.26, 3.1.1.3
  a triacylglycerol + H2O => a diacylglycerol + a fatty acid + H(+) [RHEA:12044] PMID:23770034
  a 1,2-diacyl-3-O-(beta-D-galactosyl)-sn-glycerol + 2 H2O => 3-beta-D-galactosyl-sn-glycerol + 2 a fatty acid + 2 H(+) [RHEA:13189]
  1,2,3-tri-(9Z-octadecenoyl)-glycerol + H2O => di-(9Z)-octadecenoylglycerol + (9Z)-octadecenoate + H(+) [RHEA:38575] PMID:23770034
  di-(9Z)-octadecenoylglycerol + H2O => (9Z-octadecenoyl)-glycerol + (9Z)-octadecenoate + H(+) [RHEA:47868]
  (9Z-octadecenoyl)-glycerol + H2O => glycerol + (9Z)-octadecenoate + H(+) [RHEA:39955]
  1-(9Z-octadecenoyl)-glycerol + H2O => glycerol + (9Z)-octadecenoate + H(+) [RHEA:38487]
  1,2,3-tripropanoylglycerol + H2O => dipropanoylglycerol + propanoate + H(+) [RHEA:48024]
  1,2,3-tributanoylglycerol + H2O => dibutanoylglycerol + butanoate + H(+) [RHEA:40475] PMID:23770034
  1,2,3-trioctanoylglycerol + H2O => dioctanoylglycerol + octanoate + H(+) [RHEA:47864] PMID:23770034
  1,2-didecanoylglycerol + H2O => decanoylglycerol + decanoate + H(+) [RHEA:48596]
  long chain 1,2-diacyl-3-O-beta-D-galactosyl-sn-glycerol + H2O => long chain acyl-3-O-beta-D-galactosyl-sn-glycerol + a fatty acid + H(+) [RHEA:48700]
  1,2-dioctanoyl-3-O-beta-D-galactosyl-sn-glycerol + H2O => octanoyl-3-(beta-D-galactosyl)-sn-glycerol + octanoate + H(+) [RHEA:48696]
  1,2-didodecanoyl-3-beta-D-galactosyl-sn-glycerol + H2O => dodecanoyl-3-beta-D-galactosyl-sn-glycerol + dodecanoate + H(+) [RHEA:48540]
  1-beta-D-galactosyl-2,3-didodecanoyl-sn-glycerol + H2O => 1-beta-D-galactosyl-dodecanoyl-sn-glycerol + dodecanoate + H(+) [RHEA:48536]
  a 1,2-diacyl-3-O-[alpha-D-galactosyl-(1->6)-beta-D-galactosyl]-sn-glycerol + H2O => acyl-3-O-[alpha-D-galactosyl-(1->6)-beta-D-galactosyl]-sn-glycerol + a fatty acid + H(+) [RHEA:48372]
  long chain 1,2-diacyl-3-O-[alpha-D-galactosyl-(1->6)-beta-D-galactosyl]-sn-glycerol + H2O => long chain acyl-3-O-[alpha-D-galactosyl-(1->6)-beta-D-galactosyl]-sn-glycerol + a fatty acid + H(+) [RHEA:48708]
  1,2-dioctanoyl-3-O-[alpha-D-galactosyl-(1->6)-beta-D-galactosyl]-sn-glycerol + H2O => octanoyl-3-O-[alpha-D-galactosyl-(1->6)-beta-D-galactosyl]-sn-glycerol + octanoate + H(+) [RHEA:48692]
  1,2-didodecanoyl-3-O-[alpha-D-galactosyl-(1->6)-beta-D-galactosyl]-sn-glycerol + H2O => dodecanoyl-3-O-[alpha-D-galactosyl-(1->6)-beta-D-galactosyl]-sn-glycerol + dodecanoate + H(+) [RHEA:48516]
  a 1,2-diacyl-sn-glycero-3-phosphocholine + H2O => a monoacyl-sn-glycero-3-phosphocholine + a fatty acid + H(+) [RHEA:44664] PMID:23770034
  Regulation: Up-regulated by CLPS in the presence of increasing concentrations of bile salts.
  Location: Secreted. Zymogen granule membrane; Peripheral membrane protein. Cell projection, neuron projection
  Function: Lipase that primarily hydrolyzes triglycerides and galactosylglycerides (PubMed:23770034). In neonates, may play a major role in pancreatic digestion of dietary fats such as milk fat globules enriched in long-chain triglycerides (PubMed:23770034). Hydrolyzes short-, medium- and long-chain fatty acyls in triglycerides without apparent positional specificity (PubMed:23770034). Can completely deacylate triacylglycerols (By similarity). When the liver matures and bile salt synthesis increases, likely functions mainly as a galactolipase and monoacylglycerol lipase (By similarity). Hydrolyzes monogalactosyldiglycerols (MGDG) and digalactosyldiacylglycerols (DGDG) present in a plant-based diet, releasing long-chain polyunsaturated fatty acids (By similarity). Hydrolyzes medium- and long-chain fatty acyls in galactolipids. May act together with LIPF to hydrolyze partially digested triglycerides (By similarity). Hydrolyzes long-chain monoglycerides with high efficiency (By similarity). In cytotoxic T cells, contributes to perforin-dependent cell lysis, but is unlikely to mediate direct cytotoxicity (By similarity). Also has low phospholipase activity (PubMed:23770034). In neurons, required for the localization of the phospholipid 1-oleoyl-2-palmitoyl-PC (OPPC) to neurite tips through acyl chain remodeling of membrane phospholipids (By similarity). The resulting OPPC-rich lipid membrane domain recruits the t-SNARE protein STX4 by selectively interacting with the STX4 transmembrane domain and this promotes surface expression of the dopamine transporter SLC6A3/DAT at neurite tips by facilitating fusion of SLC6A3-containing transport vesicles with the plasma membrane (By similarity).
  Evidence for the pathway: experimental (PMID:23770034)
